Organism: Shigella dysenteriae serotype 1 (strain Sd197)

Member: Fructose-1,6-bisphosphatase class 1, gene fbp (SDY_4250), UniProt Q328V4, EC 3.1.3.11
  beta-D-fructose 1,6-bisphosphate + H2O = beta-D-fructose 6-phosphate + phosphate [RHEA:11064]
  Cofactors: Mg(2+)
  Location: Cytoplasm
  Evidence for the pathway: by sequence model
Member: Phosphoenolpyruvate carboxykinase (ATP), gene pckA (SDY_3673), UniProt Q32AL7, EC 4.1.1.49
  oxaloacetate + ATP = phosphoenolpyruvate + ADP + CO2 [RHEA:18617]
  Cofactors: Mn(2+)
  Location: Cytoplasm
  Evidence for the pathway: by sequence model
Member: Glucose-6-phosphate isomerase, gene pgi (SDY_4226), UniProt Q328X7, EC 5.3.1.9
  alpha-D-glucose 6-phosphate = beta-D-fructose 6-phosphate [RHEA:11816]
  Location: Cytoplasm
  Evidence for the pathway: by sequence model
Member: Triosephosphate isomerase, gene tpiA (SDY_3826), UniProt Q32A84, EC 5.3.1.1
  D-glyceraldehyde 3-phosphate = dihydroxyacetone phosphate [RHEA:18585]
  Location: Cytoplasm
  Function: Involved in the gluconeogenesis. Catalyzes stereospecifically the conversion of dihydroxyacetone phosphate (DHAP) to D-glyceraldehyde-3-phosphate (G3P).
  Evidence for the pathway: by sequence model

Pathway: gluconeogenesis (carbohydrate biosynthesis) in Shigella dysenteriae serotype 1 (strain Sd197).
